ATP9A (Homo sapiens): relations recorded in Comparative Toxicogenomics Database
This database curates links between chemicals and genes. Its gene-to-gene pairs are inferred by rule, often only because both genes are linked to the same chemical, so the cited papers may not show a direct effect.

ATP9A has its expression controlled by NOG [PMID 27188386]; PPARA [PMID 19710929].
ATP9A has its state changed by AQP7 [PMID 11972053, 32406909]; AQP9 [PMID 11972053, 19341753, 32406909]; AS3MT [PMID 28537708, 32406909]; CTSL [PMID 23968587, 32406909]; GSTO1 [PMID 16930657, 32406909]; PNP [PMID 12928150, 19248796, 32406909]; SLCO1B1 [PMID 16479312, 32406909].
ATP9A is affected by 2-methylcholine [PMID 21179406]; 5-fluorouracil [PMID 15352031]; Enterolactone [PMID 19167446]; Glyphosate [PMID 17984146]; Licochalcone B [PMID 33647349]; N(alpha)-methyl-L-tryptophan [PMID 31054353]; aristolochic acid A [PMID 33212167]; arsenite(3-) [PMID 32406909]; benzo[a]pyrene [PMID 19770486, 20106945, 21632981, 22228805, 26001963, 26238291 and 1 more]; bisphenol A [PMID 22576693, 29275510, 32156529, 33221593]; butan-1-ol [PMID 29432896]; butanal [PMID 26079696]; cisplatin [PMID 24280081]; coumestrol [PMID 19167446]; cyclosporin A [PMID 20106945, 25562108]; dorsomorphin [PMID 27188386]; isobutanol [PMID 29432896]; lead(0) [PMID 28903495]; methyl methanesulfonate [PMID 23649840]; methylmercury chloride [PMID 28001369]; nickel sulfate [PMID 22714537]; panobinostat [PMID 26272509, 27188386]; phenylmercury acetate [PMID 26272509, 27188386]; pirinixic acid [PMID 19710929]; quercetin [PMID 21632981].
ATP9A is affected by raloxifene hydrochloride [PMID 14699072]; tamoxifen [PMID 14699072]; trichostatin A [PMID 24935251, 26272509, 27188386]; valproic acid [PMID 23179753, 24383497, 25979313, 26272509, 27188386, 28001369 and 1 more]; vorinostat [PMID 27188386].
ATP9A is in a complex with G3BP1.